MNXR195340: tryptophan 2,3-dioxygenase

Reaction: Tryptophan 2,3-dioxygenase (MNXM1100216) + cyanide (MNXM1107738) + Fe(3+) (MNXM1370984) + heme b (MNXM249) = Enzyme-ferric Fe(III) heme-Cyanide complex (MNXM1137545)
Not balanced or not checked.
Compounds:
- Tryptophan 2,3-dioxygenase (MNXM1100216; sabiorkM:31159)
- cyanide (MNXM1107738; chebi:17514), CN, charge -1, SMILES [C-]#N
- Fe(3+) (MNXM1370984; chebi:29034), Fe, charge 3, SMILES [Fe+3]
- heme b (MNXM249; chebi:60344), C34H30FeN4O4, charge -2, SMILES C=CC1=C(C)C2=CC3=C(C=C)C(C)=C4C=C5C(C)=C(CCC(=O)[O-])C6=[N+]5[Fe-2]5(N7C(=CC1=[N+]25)C(C)=C(CCC(=O)[O-])C7=C6)N43
- Enzyme-ferric Fe(III) heme-Cyanide complex (MNXM1137545; sabiorkM:32384)
EC numbers: 1.13.11.11 (tryptophan 2,3-dioxygenase)

The same reaction in each source database:
- SABIO-RK 15988: Fe3+ + Cyanide + Heme + Tryptophan 2,3-dioxygenase = Enzyme-ferric Fe(III) heme-Cyanide complex
